Organism: Clostridium beijerinckii (strain ATCC 51743 / NCIMB 8052) (Clostridium acetobutylicum)

Sub-pathway: acetyl-CoA from acetate
Step 1 of 2: Acetate kinase, gene ackA (Cbei_1165), UniProt A6LSL7, EC 2.7.2.1
  acetate + ATP = acetyl phosphate + ADP [RHEA:11352]
  Cofactors: Mg(2+), Mn(2+)
  Location: Cytoplasm
  Evidence for the pathway: by sequence model

Pathway: acetyl-CoA biosynthesis (metabolic intermediate biosynthesis) in Clostridium beijerinckii (strain ATCC 51743 / NCIMB 8052) (Clostridium acetobutylicum).
